PRPS1 (Homo sapiens): relations recorded in Recon X
The pairs below are inferred automatically from reactions and complexes. Any citations are for those, not for the pair itself.

PRPS1 catalyses a step that follows the step catalysed by AACS [PMID 10843999, 12623130]; ACOT12 [PMID 238571, 2901103, 10843999, 14086739]; ACSBG2 [PMID 16868315, 17762044]; ACSL1 [PMID 1531127, 15292367]; ACSL3 [PMID 1531127, 15292367]; ACSL4 [PMID 15292367]; ACSL5 [PMID 1531127]; ACSS2 [PMID 10843999, 12623130]; ADK; ADSL [PMID 1302001, 2004782]; AK1; AK5 [PMID 9434148]; AK7; ALDH1A3 [PMID 11579996, 11946484]; ALDH3A1 [PMID 11579996, 11946484]; ALDH3B1 [PMID 11579996, 11946484]; ALDH3B2 [PMID 11579996, 11946484]; APRT [PMID 14674717, 15196008]; ASNS [PMID 2564390, 2886907]; BAAT [PMID 11980911]; BPNT1 [PMID 10224133]; ENPP1 [PMID 1315502]; FAM227B [PMID 448355, 487087]; FASN [PMID 9759482, 14598172, 18406340]; GALK1 [PMID 448355, 487087].
PRPS1 catalyses a step that follows the step catalysed by GMPS; GPD2 [PMID 1924964, 2009071, 2884217, 7341659, 10843999]; HLCS; LEFTY1 [PMID 438652, 6173037, 10749848, 10884298, 15026425]; NADSYN1; NUDT2 [PMID 7767787, 9479504]; NUDT5 [PMID 4328836, 8253776, 10567213, 10722730, 12717453, 17052728 and 4 more]; OXSM [PMID 9759482, 14598172, 18406340]; PDE10A [PMID 8884271, 9210593, 9419816, 10725373, 10872825, 10906126 and 13 more]; PDE11A [PMID 8884271, 9210593, 9419816, 10725373, 10872825, 10906126 and 13 more]; PDE1B [PMID 8884271, 9210593, 9419816, 10725373, 10872825, 10906126 and 13 more]; PDE1C [PMID 8884271, 9210593, 9419816, 10725373, 10872825, 10906126 and 13 more]; PDE3A [PMID 8884271, 9210593, 9419816, 10725373, 10872825, 10906126 and 13 more]; PDE4A [PMID 8884271, 9210593, 9419816, 10725373, 10872825, 10906126 and 13 more]; PDE4B [PMID 8884271, 9210593, 9419816, 10725373, 10872825, 10906126 and 13 more]; PDE4D [PMID 8884271, 9210593, 9419816, 10725373, 10872825, 10906126 and 13 more]; PDE7B [PMID 8884271, 9210593, 9419816, 10725373, 10872825, 10906126 and 13 more]; PDE8B [PMID 8884271, 9210593, 9419816, 10725373, 10872825, 10906126 and 13 more]; PGM1; PPCS; PYCR1 [PMID 438652, 6173037, 10749848, 10884298, 15026425]; PYCR2 [PMID 438652, 6173037, 10749848, 10884298, 15026425]; PYCR3 [PMID 438652, 6173037, 10749848, 10884298, 15026425]; RBKS [PMID 4328836, 17585908, 18560757]; RPIA [PMID 4328836, 8253776, 14988808].
PRPS1 catalyses a step that follows the step catalysed by SEPHS1 [PMID 6461656, 8811175]; SLC27A2 [PMID 11591435, 16357361, 16868315, 17495600, 17901542]; SLC27A3 [PMID 16357361, 16868315, 17495600, 17901542]; SLC27A4 [PMID 9, 2009, 10518211, 12856180, 16357361, 16868315 and 3 more]; SLC27A5 [PMID 16357361, 16868315, 17495600, 17901542]; SLC27A6 [PMID 16357361, 16868315, 17495600, 17901542]; TKT [PMID 4328836, 9357955]; TKTL2.
PRPS1 catalyses a step that precedes the step catalysed by AACS [PMID 12623130]; ACSL1 [PMID 15292367]; ACSL3 [PMID 15292367]; ACSL4 [PMID 15292367]; AK1 [PMID 8253776]; AK5 [PMID 8253776, 9434148, 10215863]; AK7 [PMID 8253776]; ALDH1A3 [PMID 11579996, 11946484]; ALDH3A1 [PMID 11579996, 11946484]; ALDH3B1 [PMID 11579996, 11946484]; ALDH3B2 [PMID 11579996, 11946484]; AMPD1 [PMID 1400401, 1429593, 2345176, 4328836, 8253776, 9857047]; AMPD2 [PMID 1400401, 1429593, 2345176, 4328836, 7646062, 8253776 and 2 more]; AMPD3 [PMID 1400401, 1429593, 2345176, 4328836, 8253776, 9857047]; APRT [PMID 457664, 865583, 1746557, 3343350, 4328836, 7056730 and 6 more]; BAAT [PMID 11980911]; FASN [PMID 9759482, 14598172, 18406340]; GPD2 [PMID 1924964, 2009071, 2884217, 7341659, 10843999]; HPRT1 [PMID 1282899, 2738157, 3008106, 4328836, 5767308, 6093778 and 6 more]; LEFTY1 [PMID 438652, 6173037, 10749848, 10884298, 15026425]; NT5C2 [PMID 8253776, 11133996]; OXSM [PMID 9759482, 14598172, 18406340]; PGM1; PPAT [PMID 762062, 4328836, 4348202, 4726295, 8106516, 8253776 and 3 more]; PYCR1 [PMID 438652, 6173037, 10749848, 10884298, 15026425].
PRPS1 catalyses a step that precedes the step catalysed by PYCR2 [PMID 438652, 6173037, 10749848, 10884298, 15026425]; PYCR3 [PMID 438652, 6173037, 10749848, 10884298, 15026425]; RPIA; SLC27A2; TKT; TKTL2.
PRPS1 controls consumption of 5-O-phosphonato-alpha-D-ribofuranosyl diphosphate(5-); adenosine 5'-monophosphate; alpha-D-ribofuranose 5-phosphate.
PRPS1 controls production of 5-O-phosphonato-alpha-D-ribofuranosyl diphosphate(5-) [PMID 4328836, 8253776]; adenosine 5'-monophosphate; alpha-D-ribofuranose 5-phosphate.